Reaction: H(+) (MNXM1) + (S)-(-)-citronellal (MNXM6560) + NADPH (MNXM738702) = (+)-neomenthol (MNXM3117) + NADP(+) (MNXM5)
Mass and charge balanced.
Compounds:
- H(+) (MNXM1; mnx:PROTON), H, charge 1, SMILES [H+]
- (S)-(-)-citronellal (MNXM6560; chebi:368), C10H18O, charge 0, SMILES CC(C)=CCC[C@H](C)CC=O
- NADPH (MNXM738702; chebi:57783), C21H26N7O17P3, charge -4, SMILES NC(=O)C1=CN([C@@H]2O[C@H](COP(=O)([O-])OP(=O)([O-])OC[C@H]3O[C@@H](N4C=NC5=C4N=CN=C5N)[C@H](OP(=O)([O-])[O-])[C@@H]3O)[C@@H](O)[C@H]2O)C=CC1
- (+)-neomenthol (MNXM3117; chebi:15402), C10H20O, charge 0, SMILES CC(C)[C@@H]1CC[C@@H](C)C[C@@H]1O
- NADP(+) (MNXM5; chebi:58349), C21H25N7O17P3, charge -3, SMILES NC(=O)C1=CC=C[N+]([C@@H]2O[C@H](COP(=O)([O-])OP(=O)([O-])OC[C@H]3O[C@@H](N4C=NC5=C4N=CN=C5N)[C@H](OP(=O)([O-])[O-])[C@@H]3O)[C@@H](O)[C@H]2O)=C1

The same reaction in each source database:
- ModelSEED: NADP + (+)-Neomenthol = NADPH + H+ + (S)-(-)-Citronellal

Names: alcohol dehydrogenase [NAD(P)+]; ALCOHOL-DEHYDROGENASE-NADP+-RXN.c.metaexp.CPD-1905_CPD-7986_NADP_NADPH; alcohol dehydrogenase [NAD(P)]; alcohol:NAD(P)+ oxidoreductase; aldehyde reductase (NADPH/NADH); retinal reductase; alcohol dehydrogenase [NAD(P)(+)]
EC numbers: 1.1.1.71 (alcohol dehydrogenase [NAD(P)(+)])
Source identifiers: ModelSEED rxn36018
MetaNetX MNXR181353
